# Cytochrome b (UniProt Q3S231, BMDBP01566)

Organism: Bos taurus
Type: enzyme
General function: Energy production and conversion
Specific function: Component of the ubiquinol-cytochrome c reductase complex (complex III or cytochrome b-c1 complex) that is part of the mitochondrial respiratory chain. The b-c1 complex mediates electron transfer from ubiquinol to cytochrome c. Contributes to the generation of a proton gradient across the mitochondrial membrane that is then used for ATP synthesis.

## Associated metabolites
Heme